iECBD_1354: Translation
Organism: Escherichia coli 'BL21-Gold(DE3)pLysS AG'
1 reaction and 1 gene.

- 2 H+ + Alpha-D-Ribose 5-phosphate + Uracil -> H2O + Pseudouridine 5 phosphate C9H11N2O9P in the cytosol. Pseudouridylate synthase, encoded by ECBD_1090. MetaNetX MNXR103310.